SynGO synapse annotation of Flna
Organism: Rattus norvegicus
Type: Gene Ontology causal activity model
Rationale: from the main text: "Staining of RHNs with a specific anti-FLNA antibody (Figures S7A and S7B) used in conjunction with confocal imaging confirmed that FLNA was detectable in the soma and dendrites and in structures resembling dendritic spines, close to synaptophysin+ clusters (data not shown)." this evidence together with the fact that FLNA is a well-known actin-crosslinking proteins indicates that FLNA is located on the postsynaptic actin cytoskeleton in dendritic spines.. Experimental description: from the main text: "Staining of RHNs with a specific anti-FLNA antibody (Figures S7A and S7B) used in conjunction with confocal imaging confirmed that FLNA was detectable in the soma and dendrites and in structures resem- bling dendritic spines, close to synaptophysin+ clusters (data not shown)." n.b. RHN stands for rat hippocampal neurons

Annotated activities:
1. activity of Flna [PMID 26972007]
   occurs in: postsynapse (part of glutamatergic synapse (part of hippocampal formation)) [PMID 26972007]

Gene products: Flna